Text mining of the figure suggests these Homo sapiens genes: TNF, HBEGF, EGFR
Text mining of the figure suggests these Mus musculus genes: Tnf, Hbegf, Egfr

Caption: Diagram of ICA potential target genes and pathways. ICA targets are shown in red. (A) The IL-17 signaling pathway. (B) The TNF signaling pathway. (C) The Estrogen signaling pathway. There are also cross talks among pathways.
Paper: Icariin: A Potential Molecule for Treatment of Knee Osteoarthritis. Juntao Zhang, et al. Front Pharmacol. 2022;13:811808. PMC9037156, F9
Pathway figure: Icariin: A Potential Molecule for Treatment of Knee Osteoarthritis
